MNXR203962: reaction in the MetaNetX namespace

Reaction: (R)-dihydrolipoamide + 3-methylbutanoyl-CoA = CoA + S(8)-(2-methylbutanoyl)dihydrolipoamide
Mass and charge balanced.
Compounds:
- (R)-dihydrolipoamide (MNXM1277; chebi:43711), C8H17NOS2, charge 0, SMILES NC(=O)CCCC[C@@H](S)CCS
- 3-methylbutanoyl-CoA (MNXM1363975; chebi:57345), C26H40N7O17P3S, charge -4, SMILES CC(C)CC(=O)SCCNC(=O)CCNC(=O)[C@H](O)C(C)(C)COP(=O)([O-])OP(=O)([O-])OC[C@H]1O[C@@H](N2C=NC3=C2N=CN=C3N)[C@H](O)[C@@H]1OP(=O)([O-])[O-]
- CoA (MNXM727276; chebi:57287), C21H32N7O16P3S, charge -4, SMILES CC(C)(COP(=O)([O-])OP(=O)([O-])OC[C@H]1O[C@@H](N2C=NC3=C2N=CN=C3N)[C@H](O)[C@@H]1OP(=O)([O-])[O-])[C@@H](O)C(=O)NCCC(=O)NCCS
- S(8)-(2-methylbutanoyl)dihydrolipoamide (MNXM9096; chebi:28692), C13H25NO2S2, charge 0, SMILES CCC(C)C(=O)SCCC(S)CCCCC(N)=O

The same reaction in each source database:
- VMH 3MEBCOADH: dihydrolipoamide + Isovaleryl-CoA => Coenzyme A + S-(2-Methylbutanoyl)-dihydrolipoamide
